putrescine polyamine catabolism enabled by AcrR (E. coli)
GO-CAM causal activity model. Organism: Escherichia coli K-12.

Activities:
1. DNA-binding transcription factor activity, enabled by AcrR [direct assay: PMID 36416552]
   input: PuuA [PMID 36416552]
   part of: putrescine catabolic process (part of negative regulation of DNA-templated transcription) [PMID 36416552]
   small-molecule inhibitor (-): putrescine
   indirectly negatively regulates (-) step 2 (PuuA glutamate-putrescine ligase activity) [direct assay: PMID 36416552]

2. glutamate-putrescine ligase activity, enabled by PuuA [direct assay: PMID 18495664]
   part of: putrescine catabolic process [GO_REF:0000041, PMID 18495664]

Gene products: AcrR, PuuA